Protein biosynthesis

Organism: Plasmodium falciparum 3D7
Source: Malaria Parasite Metabolic Pathways (MPMP)

Category: Genetic Information Processing > Translation

Roles in the map and the genes that fill them:
- Ala-tRNA ligase: PF3D7_1367700 (alanine--tRNA ligase)
- Arg-tRNA ligase: PF3D7_0913900 (arginine--tRNA ligase, putative)
- Arg-tRNA ligase: PF3D7_1218600 (arginine-tRNA ligase; arginyl-tRNA synthetase)
- Asn-tRNA ligase: PF3D7_0211800 (asparagine--tRNA ligase)
- Asp-tRNA ligase: PF3D7_0102900 (aspartate--tRNA ligase)
- Cys-tRNA ligase: PF3D7_1015200 (cysteine--tRNA ligase, putative)
- eEF1a: PF3D7_1123400 (eukaryotic peptide chain release factor GTP-binding subunit, putative, erf3)
- eEF1a: PF3D7_1357000 (elongation factor 1-alpha); PF3D7_1357100 (elongation factor 1-alpha)
- eEF1bg: PF3D7_0319600 (elongation factor 1-delta, putative)
- eEF1bg: PF3D7_0913200 (elongation factor 1-beta)
- eEF1bg: PF3D7_1338300 (elongation factor 1-gamma, putative)
- EF-2: PF3D7_1451100 (elongation factor 2)
- eiF5A: PF3D7_1204300 (eukaryotic translation initiation factor 5A)
- eIF6: PF3D7_1332800 (eukaryotic translation initiation factor 6, putative)
- Gln-tRNA ligase: PF3D7_1331700 (glutamine--tRNA ligase, putative)
- Glu-tRNA ligase: PF3D7_1349200 (glutamate--tRNA ligase, putative)
- Gly-tRNA ligase: PF3D7_1420400 (glycine--tRNA ligase)
- His-tRNA ligase: PF3D7_0934000 (histidine--tRNA ligase, putative); PF3D7_1445100 (histidine--tRNA ligase, putative)
- Ile-tRNA ligase: PF3D7_1332900 (isoleucine--tRNA ligase, putative)
- inorganic pyrophosphatase: PF3D7_0316300
- leucine-tRNA ligase, putative: PF3D7_0828200 (leucine--tRNA ligase, putative)
- Leu-tRNA ligase: PF3D7_0622800 (leucine--tRNA ligase, putative)
- Lys-tRNA ligase: PF3D7_1350100 (lysine--tRNA ligase)
- Methionyl aminopeptidase: PF3D7_0527300 (methionine aminopeptidase 1a, putative)
- Methionyl aminopeptidase: PF3D7_0804400 (methionine aminopeptidase 1c, putative)
- Methionyl aminopeptidase: PF3D7_1015300 (methionine aminopeptidase 1b, putative)
- Methionyl aminopeptidase: PF3D7_1434600 (methionine aminopeptidase 2)
- Met-tRNA ligase: PF3D7_1005000 (methionine--tRNA ligase, putative)
- Met-tRNA ligase: PF3D7_1034900 (methionine--tRNA ligase)
- peptide chain release factor 1: PF3D7_0212300 (eukaryotic peptide chain release factor subunit 1, putative; ERF1)
- peptide chain release factor 1: PF3D7_0407200 (peptidyl-tRNA hydrolase 2, putative)
- peptide chain release factor 1: PF3D7_0409700 (peptide chain release factor 2, putative)
- peptide chain release factor 1: PF3D7_0610500 (peptidyl-tRNA hydrolase PTRHD1, putative)
- peptide chain release factor 1: PF3D7_0704900 (peptide chain release factor 2)
- peptide chain release factor 1: PF3D7_0932400; PF3D7_1428600
- peptide chain release factor 1: PF3D7_1117600 (peptidyl-tRNA hydrolase ICT1, putative)
- phenylalanyl-tRNA synthetase alpha subunit: PF3D7_0109800
- Phe-tRNA ligase: PF3D7_0109800 (phenylalanyl-tRNA synthetase alpha subunit)
- Phe-tRNA ligase: PF3D7_1104000 (phenylalanine--tRNA ligase beta subunit)
- Pro-tRNA ligase: PF3D7_0925300 (proline--tRNA ligase, putative)
- Pro-tRNA ligase: PF3D7_1213800 (prolyl-tRNA synthetase proline--tRNA ligase)
- RNA-binding protein of pumilio: PF3D7_0417100 (mRNA-binding protein PUF2)
- RNA-binding protein of pumilio: PF3D7_0518700 (mRNA-binding protein PUF1)
- Ser-tRNA ligase: PF3D7_0717700 (serine--tRNA ligase, putative); PF3D7_1216000 (serine--tRNA ligase, putative)
- Thr-tRNA ligase: PF3D7_1126000 (threonine--tRNA ligase)
- TMA7: PF3D7_0323000 (translation machinery-associated protein 7, putative)
- Translation initiation factor SUI1: PF3D7_0813600 (translation initiation factor SUI1, putative); PF3D7_0907600 (translation initiation factor SUI1, putative); PF3D7_1243600 (translation initiation factor SUI1, putative)
- Trp-tRNA ligase: PF3D7_1251700 (tryptophanyl-tRNA synthetase, putative tryptophan--tRNA ligase, putative)
- Trp-tRNA ligase: PF3D7_1336900 (tryptophanyl-tRNA synthetase tryptophan--tRNA ligase)
- Tyr-tRNA ligase: PF3D7_0807900 (tyrosine--tRNA ligase); PF3D7_1117500 (tyrosine--tRNA ligase)
- Val-tRNA ligase: PF3D7_0311200 (valine--tRNA ligase, putative); PF3D7_1461900 (valine--tRNA ligase, putative)
- ZPR1: PF3D7_1358500 (zinc finger protein, putative)
